A lipid-related gene of Mus musculus (LIPID MAPS Proteome Database).

EC Number: 3.2.1.52
Catalytic Activity: Hydrolysis of terminal non-reducing N-acetyl- D-hexosamine residues in N-acetyl-beta-D-hexosaminides.
Function: Responsible for the degradation of GM2 gangliosides, and a variety of other molecules containing terminal N-acetyl hexosamines, in the brain and other tissues.
Similarity: Belongs to the glycosyl hydrolase 20 family. {ECO:0000305}.
Subcellular Location: Lysosome.
KEGG pathways: Amino sugar and nucleotide sugar metabolism; Glycosphingolipid biosynthesis - globo series; Lysosome
GO function: beta-N-acetylhexosaminidase activity (IDA); protein homodimerization activity (IDA)
GO process: astrocyte cell migration (IMP); cellular calcium ion homeostasis (IMP); cellular protein metabolic process (IMP); ganglioside catabolic process (IMP); glycosaminoglycan metabolic process (IGI); glycosphingolipid metabolic process (IMP); lipid storage (IMP); locomotory behavior (IMP); lysosome organization (IMP); male courtship behavior (IMP); myelination (IGI); neuromuscular process (IMP); neuromuscular process controlling balance (IMP); oligosaccharide catabolic process (IMP); oogenesis (IMP); penetration of zona pellucida (IMP); phospholipid biosynthetic process (IMP); positive regulation of transcription from RNA polymerase II promoter (IMP); regulation of cell shape (IMP); regulation of cellular metabolic process (IMP); sensory perception of sound (IGI); sexual reproduction (IMP); single fertilization (IMP); skeletal system development (IGI)
GO component: acrosomal vesicle (IDA); extracellular vesicular exosome (IEA); lysosome (IDA); membrane (IDA)
Domains: Beta-hexosaminidase, eukaryotic type, N-terminal; Beta_hexosaminidase_sua/sub; Chitobiase/beta-hexosaminidase domain 2-like; Glycoside hydrolase family 20, catalytic core; Glycoside hydrolase superfamily; Glycoside hydrolase, catalytic domain

The entry described above is Hexb, hexosaminidase B (Mus musculus).